Curated chemical-gene interactions, Comparative Toxicogenomics Database
Organism: Mus musculus

Effects on cell and tissue processes:
- the compound promotes the reaction [[Dexamethasone co-treated with 1-Methyl-3-isobutylxanthine co-treated with INS protein] results in increased fat cell differentiation], in Skull, Bone Marrow, Stromal Cells, Cell Line (PMID 32473317)

Compound: 2,4,6-tri-tert-butylphenol (MeSH C019584)
